Leptin
KEGG compound C18188

[Properties]
  Sequence: Val Pro Ile Gln Lys Val Gln Asp Asp Thr Lys Thr Leu Ile Lys Thr Ile Val Thr Arg Ile Asn Asp Ile Ser His Thr Gln Ser Val Ser Ser Lys Gln Lys Val Thr Gly Leu Asp Phe Ile Pro Gly Leu His Pro Ile Leu Thr Leu Ser Lys Met Asp Gln Thr Leu Ala Val Tyr Gln Gln Ile Leu Thr Ser Met Pro Ser Arg Asn Val Ile Gln Ile Ser Asn Asp Leu Glu Asn Leu Arg Asp Leu Leu His Val Leu Ala Phe Ser Lys Ser Cys His Leu Pro Trp Ala Ser Gly Leu Glu Thr Leu Asp Ser Leu Gly Gly Val Leu Glu Ala Ser Gly Tyr Ser Thr Glu Val Val Ala Leu Ser Arg Leu Gln Gly Ser Leu Gln Asp Met Leu Trp Gln Leu Asp Leu Ser Pro Gly Cys
  Type: Peptide
  Organism: Homo sapiens

[Classification]
  Compounds with biological roles > Hormones and transmitters > Peptide hormones > Leptin
  Bioactive peptides > Non-endocrine glands secretion peptides > Adipocytes secretion peptide

[Cross-references]
  CAS: 169494-85-3
  PubChem: 96024404
